Curated model of A. baumannii ATCC 19606 (BioModels MODEL2406250008): Vitamin B6 metabolism; rn01100 Metabolic pathways; rn01120 Microbial metabolism in diverse environments
Organism: Acinetobacter baumannii ATCC 19606 = CIP 70.34 = JCM 6841
2 reactions and 1 gene.

1. Pyridoxamine:oxygen oxidoreductase (deaminating), EC 1.4.3.5
   Pyridoxamine + Oxygen + H2O -> Pyridoxal + Hydrogen peroxide + Ammonia  (cytoplasm)
   Genes: PROKKA_01218

2. pyridoxine:oxygen oxidoreductase (deaminating), EC 1.1.3.12, 1.4.3.5
   Pyridoxine + Oxygen -> Pyridoxal + Hydrogen peroxide  (cytoplasm)
   Genes: PROKKA_01218